Organism: Rattus norvegicus
Source: PhosphoSitePlus regulatory sites

Modified sites with a known effect (3):
- S358 phosphorylation: GTEEKCGsPRIRTLS | function: enzymatic activity, inhibited | PMID 25182533
- S365 phosphorylation: SPRIRTLsGSRPPLL | function: phosphorylation | note: inhibits phosphorylation of EEf2 | PMID 33191388
- S499 phosphorylation: RLHLPRPsAVALEVQ | function: phosphorylation; enzymatic activity, induced | note: induces phosphorylation of EEf2 | PMID 11171059; 33191388

Protein: Eef2k (eukaryotic elongation factor-2 kinase)
Protein type: EC 2.7.11.20; KINASE; Kinase, protein; Protein kinase, Ser/Thr (non-receptor); Protein kinase, atypical; Translation
UniProt: P70531
